EC 1.14.15.3: alkane 1-monooxygenase

Reaction catalysed:
- octane + 2 reduced [rubredoxin] + O2 + 2 H(+) = 2 oxidized [rubredoxin] + octan-1-ol + H2O
Other names: alkane 1-hydroxylase; fatty acid omega-hydroxylase; lauric acid omega-hydroxylase; omega-hydroxylase
Comments:
- Some enzyme of this group are heme-thiolated proteins (P450).
- Also hydroxylates fatty acids in the omega-position.
Class: Oxidoreductases (EC 1.-.-.-) > Acting on paired donors, with incorporation or reduction of molecular oxygen. The oxygen incorporated need not be derived from O2 (EC 1.14.-.-) > With reduced iron-sulfur protein as one donor, and incorporation of one atom of oxygen (EC 1.14.15.-)
Rhea reactions: octane + 2 reduced [rubredoxin] + O2 + 2 H(+) = 2 oxidized [rubredoxin] + octan-1-ol + H2O (RHEA:19341)
Cofactors recorded on its proteins: Fe(3+) (7)
Pathways recorded on its proteins:
- Hydrocarbon metabolism; alkane degradation (7)

Swiss-Prot proteins (7 in 5 organisms):
- Acinetobacter baylyi (strain ATCC 33305 / BD413 / ADP1): alkB (O31250)
- Alcanivorax borkumensis (strain ATCC 700651 / DSM 11573 / NCIMB 13689 / SK2): alkB1 (Q0VKZ3), alkB2 (Q0VTH3)
- Ectopseudomonas oleovorans (Pseudomonas oleovorans): alkB (P12691)
- Pseudomonas aeruginosa (strain ATCC 15692 / DSM 22644 / CIP 104116 / JCM 14847 / LMG 12228 / 1C / PRS 101 / PAO1): alkB1 (Q9I0R2), alkB2 (Q6H941)
- Pseudomonas putida (Arthrobacter siderocapsulatus): alkB (Q9WWW6)
